ID

Organism: Homo sapiens
Source: NetPath / Institute of Bioinformatics

Steps (the source gives no order):

Step 1: Binding
Participants: ID3, ELK4
PMID: 10022839

Step 2: Binding
Participants: PAX8, ID2
Location: Nucleus
PMID: 11134340

Step 3: Binding
Participants: SMAD3, ATF3
PMID: 12718878

Step 4: Binding
Participants: ID4, HES1
Location: Nucleus
PMID: 11756408

Step 5: Binding
Participants: MYF6, ID1
PMID: 9242638

Step 6: Binding
Participants: IFI16, ID1
PMID: 11940648

Step 7: Binding
Participants: MYF6, ID2
PMID: 9242638

Step 8: Binding
Participants: ID2, ELK3
PMID: 10022839

Step 9: Binding
Participants: ID2, ELK4
PMID: 10022839

Step 10: Binding
Participants: TCF3, PSMD4
Location: Nucleus
PMID: 9235903

Step 11: Binding
Participants: RBL1, ID2
Location: Nucleus
PMID: 11034201

Step 12: Binding
Participants: TCF3, ID1
Location: Nucleus
PMID: 1922066

Step 13: Binding
Participants: ID1, ELK1
PMID: 10022839

Step 14: Binding
Participants: ID1, ELK4
PMID: 10022839

Step 15: Binding
Participants: PAX2, ID2
Location: Nucleus
PMID: 11134340

Step 16: Binding
Participants: ID3, SREBF1
PMID: 10585876

Step 17: Binding
Participants: ELK1, ID2
PMID: 10022839

Step 18: Binding
Participants: PSMD4, ID1
Location: Nucleus
PMID: 9235903

Step 19: Binding
Participants: ID3, TCF12
PMID: 9242638

Step 20: Binding
Participants: ID3, MYOG
PMID: 9242638

Step 21: Binding
Participants: ID3, MYOD1
Location: Nucleus
PMID: 11756408, 9242638

Step 22: Binding
Participants: ID2, MYOG
PMID: 9242638

Step 23: Binding
Participants: ID3, MYF5
PMID: 9242638

Step 24: Binding
Participants: TCF12, ID1
PMID: 9242638

Step 25: Binding
Participants: ID3, IFI16
PMID: 11940648

Step 26: Binding
Participants: ID3, MYF6
PMID: 9242638

Step 27: Binding
Participants: ELK1, ID3
PMID: 10022839

Step 28: Binding
Participants: RB1, ID2
Location: Nucleus
PMID: 11034201

Step 29: Binding
Participants: MYF5, ID1
PMID: 9242638

Step 30: Binding
Participants: HES1, ID1
Location: Nucleus
PMID: 11756408

Step 31: Binding
Participants: PAX5, ID2
Location: Nucleus
PMID: 11134340

Step 32: Binding
Participants: ID3, HES1
Location: Nucleus
PMID: 11756408

Step 33: Binding
Participants: ID1, MYOG
PMID: 9242638

Step 34: Transport
Inputs: ATF3:SMAD3 [cytoplasm]
Outputs: SMAD3:ATF3 [Nucleus]
Where:
  ATF3:SMAD3 = complex of ATF3, SMAD3
  SMAD3:ATF3 = complex of SMAD3, ATF3
PMID: 12718878

Step 35: Binding
Participants: TCF7L2, ID1
Location: Nucleus
PMID: 11756408

Step 36: Binding
Participants: ID3, TCF7L2
Location: Nucleus
PMID: 11756408

Step 37: Binding
Participants: ID2, MYOD1
PMID: 1922066

Step 38: Binding
Participants: PSMD4, MYOD1
Location: Nucleus
PMID: 9235903

Step 39: Binding
Participants: SREBF1, ID2
PMID: 10585876

Step 40: Binding
Participants: MYF5, ID2
PMID: 9242638

Step 41: Binding
Participants: ID4, MYOD1
Location: Nucleus
PMID: 11756408

Step 42: Binding
Participants: TCF3, ID2
PMID: 1922066

Step 43: Binding
Participants: ID4, TCF7L2
Location: Nucleus
PMID: 11756408

Step 44: Binding
Participants: HES1, ID2
Location: Nucleus
PMID: 11756408

Step 45: Binding
Participants: IFI16, ID2
PMID: 11940648

Step 46: Binding
Participants: TCF12, ID2
PMID: 9242638

Step 47: Binding
Participants: ID1, MYOD1
PMID: 1922066

Step 48: Binding
Participants: TCF7L2, ID2
Location: Nucleus
PMID: 11756408

Step 49: Binding
Participants: RBL2, ID2
Location: Nucleus
PMID: 11034201

Step 50: Binding
Participants: ID3, PAX5
Location: Nucleus
PMID: 11134340

Step 51: Phosphorylation
Inputs: ID3
Outputs: ID3 {O-phospho-serine at 5}
Catalysed by: CDK2
PMID: 9372912

Step 52: Phosphorylation
Inputs: ID2
Outputs: ID2 {O-phospho-serine at 5}
Catalysed by: CDK2
PMID: 9029153

Genes (27): ATF3, CDK2, ELK1, ELK3, ELK4, HES1, ID1, ID2, ID3, ID4, IFI16, MYF5, MYF6, MYOD1, MYOG, PAX2, PAX5, PAX8, PSMD4, RB1, RBL1, RBL2, SMAD3, SREBF1, TCF12, TCF3, TCF7L2